PDCD6IP: innate immunity interactions
Curated in InnateDB. Organism: Homo sapiens.

EZH2 interacts with PDCD6IP (physical association). anti bait coimmunoprecipitation, epithelial cell, prostate gland, PMID 24457600; affinity chromatography technology, PMID 24457600
LGALS3 interacts with PDCD6IP (physical association). coimmunoprecipitation, T cell, T-lymphocyte cell line, PMID 19706535
PDCD6IP interacts with LYL1 (physical association; PDCD6IP dna). chromatin immunoprecipitation array, lymphocyte, chronic myeloid leukemia cell line, PMID 18160048